C1b-C2b:*-*:C1c+C5a-C2b+C5a; C1c-C2b:O1a-*:C1b+C1b-C1b+C2b
KEGG reaction class RC01095 (atom-type changes at the reaction centre, the different atoms and the matched atoms)

## Substrate-product pairs
  Ultra-long-chain mono-unsaturated (3R)-3-hydroxyacyl-[acyl-carrier protein] / Ultra-long-chain mono-unsaturated trans-2-enoyl-[acyl-carrier protein]
  Very-long-chain (3R)-3-hydroxyacyl-CoA / Very-long-chain trans-2,3-dehydroacyl-CoA
  (3R)-3-Hydroxydodecanoyl-[acyl-carrier protein] / trans-Dodec-2-enoyl-[acp]
  (3R)-3-Hydroxypalmitoyl-[acyl-carrier protein] / trans-Hexadec-2-enoyl-[acp]
  3-Hydroxyglutaryl-[acp] methyl ester / Enoylglutaryl-[acp] methyl ester
  (3R)-3-Hydroxyoctanoyl-[acyl-carrier protein] / trans-Oct-2-enoyl-[acp]
  2-trans-Dodecenoyl-CoA / (S)-3-Hydroxydodecanoyl-CoA
  (2E,6Z,9Z,12Z,15Z,18Z,21Z)-Tetracosaheptaenoyl-CoA / (3R,6Z,9Z,12Z,15Z,18Z,21Z)-3-Hydroxytetracosahexaenoyl-CoA
  (E)-4-(Trimethylammonio)but-2-enoyl-CoA / L-Carnitinyl-CoA
  (S)-Hydroxydecanoyl-CoA / trans-Dec-2-enoyl-CoA
  (3R)-3-Hydroxyhexanoyl-[acyl-carrier protein] / trans-Hex-2-enoyl-[acp]
  (3R)-3-Hydroxyoctadecanoyl-[acyl-carrier protein] / (2E)-Octadecenoyl-[acp]
  (3R)-3-Hydroxytetradecanoyl-[acyl-carrier protein] / trans-Tetradec-2-enoyl-[acp]
  trans-2-Enoyl-OPC4-CoA / 3-Hydroxy-OPC4-CoA
  (3R)-3-Hydroxydecanoyl-[acyl-carrier protein] / trans-Dec-2-enoyl-[acp]
  (S)-3-Hydroxytetradecanoyl-CoA / trans-Tetradec-2-enoyl-CoA
  Ultra-long-chain di-unsaturated (3R)-3-hydroxyacyl-[acyl-carrier protein] / Ultra-long-chain di-unsaturated trans-2-enoyl-[acyl-carrier protein]
  (S)-3-Hydroxyhexadecanoyl-CoA / trans-Hexadec-2-enoyl-CoA
  Long-chain (3R)-3-hydroxyacyl-[acyl-carrier protein] / Long-chain trans-2-enoyl-[acyl-carrier protein]
  Very-long-chain (3R)-3-hydroxyacyl-[acyl-carrier protein] / Very-long-chain trans-2-enoyl-[acyl-carrier protein]
  (2E,6Z,9Z,12Z,15Z,18Z)-Tetracosahexaenoyl-CoA / (3R,6Z,9Z,12Z,15Z,18Z)-3-Hydroxytetracosapentaenoyl-CoA
  trans-2-Enoyl-OPC8-CoA / 3-Hydroxy-OPC8-CoA
  trans-2-Enoyl-OPC6-CoA / 3-Hydroxy-OPC6-CoA
  (S)-3-Hydroxyoctanoyl-CoA / trans-Oct-2-enoyl-CoA
  5-Carboxy-2-pentenoyl-CoA / (3S)-3-Hydroxyadipyl-CoA
  3-Hydroxyoctadecanoyl-CoA / (2E)-Octadecenoyl-CoA
  3-Hydroxypimeloyl-CoA / 6-Carboxyhex-2-enoyl-CoA
  (S)-Hydroxyhexanoyl-CoA / trans-Hex-2-enoyl-CoA
  2-Oxohept-3-enedioate / 4-Hydroxy-2-oxo-heptanedioate
  3-Hydroxypimeloyl-[acp] methyl ester / Enoylpimeloyl-[acp] methyl ester

## Reactions
  Ultra-long-chain mono-unsaturated (3R)-3-hydroxyacyl-[acyl-carrier protein] <=> Ultra-long-chain mono-unsaturated trans-2-enoyl-[acyl-carrier protein] + H2O (R13268)
  Very-long-chain (3R)-3-hydroxyacyl-CoA <=> Very-long-chain trans-2,3-dehydroacyl-CoA + H2O (R10827)
  (3R)-3-Hydroxydodecanoyl-[acyl-carrier protein] <=> trans-Dodec-2-enoyl-[acp] + H2O (R04965)
  (3R)-3-Hydroxypalmitoyl-[acyl-carrier protein] <=> trans-Hexadec-2-enoyl-[acp] + H2O (R04544)
  3-Hydroxyglutaryl-[acp] methyl ester <=> Enoylglutaryl-[acp] methyl ester + H2O (R10117)
  (3R)-3-Hydroxyoctanoyl-[acyl-carrier protein] <=> trans-Oct-2-enoyl-[acp] + H2O (R04537)
  (S)-3-Hydroxydodecanoyl-CoA <=> 2-trans-Dodecenoyl-CoA + H2O (R04170)
  (3R,6Z,9Z,12Z,15Z,18Z,21Z)-3-Hydroxytetracosahexaenoyl-CoA <=> (2E,6Z,9Z,12Z,15Z,18Z,21Z)-Tetracosaheptaenoyl-CoA + H2O (R07935)
  L-Carnitinyl-CoA <=> (E)-4-(Trimethylammonio)but-2-enoyl-CoA + H2O (R10675)
  (S)-Hydroxydecanoyl-CoA <=> trans-Dec-2-enoyl-CoA + H2O (R04744)
  (3R)-3-Hydroxyhexanoyl-[acyl-carrier protein] <=> trans-Hex-2-enoyl-[acp] + H2O (R04954)
  (3R)-3-Hydroxyoctadecanoyl-[acyl-carrier protein] <=> (2E)-Octadecenoyl-[acp] + H2O (R07764)
  (3R)-3-Hydroxytetradecanoyl-[acyl-carrier protein] <=> trans-Tetradec-2-enoyl-[acp] + H2O (R04568)
  3-Hydroxy-OPC4-CoA <=> trans-2-Enoyl-OPC4-CoA + H2O (R07897)
  (3R)-3-Hydroxydecanoyl-[acyl-carrier protein] <=> trans-Dec-2-enoyl-[acp] + H2O (R04535)
  (S)-3-Hydroxytetradecanoyl-CoA <=> trans-Tetradec-2-enoyl-CoA + H2O (R04740)
  Ultra-long-chain di-unsaturated (3R)-3-hydroxyacyl-[acyl-carrier protein] <=> Ultra-long-chain di-unsaturated trans-2-enoyl-[acyl-carrier protein] + H2O (R13272)
  (S)-3-Hydroxyhexadecanoyl-CoA <=> trans-Hexadec-2-enoyl-CoA + H2O (R04738)
  Long-chain (3R)-3-hydroxyacyl-[acyl-carrier protein] <=> Long-chain trans-2-enoyl-[acyl-carrier protein] + H2O (R13260)
  Very-long-chain (3R)-3-hydroxyacyl-[acyl-carrier protein] <=> Very-long-chain trans-2-enoyl-[acyl-carrier protein] + H2O (R13264)
  (3R,6Z,9Z,12Z,15Z,18Z)-3-Hydroxytetracosapentaenoyl-CoA <=> (2E,6Z,9Z,12Z,15Z,18Z)-Tetracosahexaenoyl-CoA + H2O (R07951)
  3-Hydroxy-OPC8-CoA <=> trans-2-Enoyl-OPC8-CoA + H2O (R07889)
  3-Hydroxy-OPC6-CoA <=> trans-2-Enoyl-OPC6-CoA + H2O (R07893)
  (S)-3-Hydroxyoctanoyl-CoA <=> trans-Oct-2-enoyl-CoA + H2O (R04746)
  5-Carboxy-2-pentenoyl-CoA + H2O <=> (3S)-3-Hydroxyadipyl-CoA (R06942)
  3-Hydroxyoctadecanoyl-CoA <=> (2E)-Octadecenoyl-CoA + H2O (R07760)
  6-Carboxyhex-2-enoyl-CoA + H2O <=> 3-Hydroxypimeloyl-CoA (R05601)
  (S)-Hydroxyhexanoyl-CoA <=> trans-Hex-2-enoyl-CoA + H2O (R04749)
  2-Oxohept-3-enedioate + H2O <=> 4-Hydroxy-2-oxo-heptanedioate (R04131)
  3-Hydroxypimeloyl-[acp] methyl ester <=> Enoylpimeloyl-[acp] methyl ester + H2O (R10121)

## Pathways
  Fatty acid biosynthesis (rn00061)
  Fatty acid elongation (rn00062)
  Fatty acid degradation (rn00071)
  Mycolic acid biosynthesis (rn00074)
  Phenylalanine metabolism (rn00360)
  Benzoate degradation (rn00362)
  Biotin metabolism (rn00780)
  Caprolactam degradation (rn00930)
  Metabolic pathways (rn01100)
  Biosynthesis of secondary metabolites (rn01110)
  Microbial metabolism in diverse environments (rn01120)
  Fatty acid metabolism (rn01212)
  Biosynthesis of cofactors (rn01240)

## Orthologs
  fatty acid synthase, animal type [EC:2.3.1.85] (K00665)
  fatty acid synthase subunit beta, fungi type [EC:2.3.1.86] (K00668)
  enoyl-CoA hydratase [EC:4.2.1.17] (K01692)
  3-hydroxyacyl-[acyl-carrier protein] dehydratase / trans-2-decenoyl-[acyl-carrier protein] isomerase [EC:4.2.1.59 5.3.3.14] (K01716)
  3-hydroxyacyl-CoA dehydrogenase / enoyl-CoA hydratase / 3-hydroxybutyryl-CoA epimerase [EC:1.1.1.35 4.2.1.17 5.1.2.3] (K01782)
  3-hydroxyacyl-CoA dehydrogenase / enoyl-CoA hydratase / 3-hydroxybutyryl-CoA epimerase / enoyl-CoA isomerase [EC:1.1.1.35 4.2.1.17 5.1.2.3 5.3.3.8] (K01825)
  3-hydroxyacyl-[acyl-carrier-protein] dehydratase [EC:4.2.1.59] (K02372)
  enoyl-CoA hydratase [EC:4.2.1.17] (K07511)
  enoyl-CoA hydratase / 3-hydroxyacyl-CoA dehydrogenase / 3,2-trans-enoyl-CoA isomerase [EC:4.2.1.17 1.1.1.35 5.3.3.8] (K07514)
  enoyl-CoA hydratase / long-chain 3-hydroxyacyl-CoA dehydrogenase [EC:4.2.1.17 1.1.1.211] (K07515)
  crotonobetainyl-CoA hydratase [EC:4.2.1.149] (K08299)
  enoyl-CoA hydratase/3-hydroxyacyl-CoA dehydrogenase [EC:4.2.1.17 1.1.1.35 1.1.1.211] (K10527)
  very-long-chain (3R)-3-hydroxyacyl-CoA dehydratase [EC:4.2.1.134] (K10703)
  fatty acid synthase, bacteria type [EC:2.3.1.-] (K11533)
  (3R)-3-hydroxyacyl-CoA dehydrogenase / 3a,7a,12a-trihydroxy-5b-cholest-24-enoyl-CoA hydratase / enoyl-CoA hydratase 2 [EC:1.1.1.- 4.2.1.107 4.2.1.119] (K12405)
  enoyl-CoA hydratase [EC:4.2.1.17] (K13767)
  UDP-3-O-[3-hydroxymyristoyl] N-acetylglucosamine deacetylase / 3-hydroxyacyl-[acyl-carrier-protein] dehydratase [EC:3.5.1.108 4.2.1.59] (K16363)
  3-hydroxyacyl-thioester dehydratase, animal type [EC:4.2.1.-] (K22540)
  3-hydroxyacyl-thioester dehydratase, fungi type [EC:4.2.1.-] (K22541)
  meromycolic acid (3R)-3-hydroxyacyl-[acyl-carrier protein] dehydratase HadA [EC:4.2.1.-] (K27071)
  meromycolic acid (3R)-3-hydroxyacyl-[acyl-carrier protein] dehydratase HadB [EC:4.2.1.-] (K27072)
  meromycolic acid (3R)-3-hydroxyacyl-[acyl-carrier protein] dehydratase HadC [EC:4.2.1.-] (K27073)
  meromycolic acid (3R)-3-hydroxyacyl-[acyl-carrier protein] dehydratase HadD [EC:4.2.1.-] (K27074)
  meromycolic acid (3R)-3-hydroxyacyl-[acyl-carrier protein] dehydratase HadAB [EC:4.2.1.-] (K27689)
